Mpk1-driven FKS2 transcription
Regulation of Cell Wall Biogenesis in Saccharomyces cerevisiae: The Cell Wall Integrity Signaling Pathway. David E. Levin. Genetics. 2011 Dec;189(4):1145-1175. PMC3241422, Figure 8

Model for Mpk1-driven FKS2 transcription. (A) Under non-inducing conditions, weak transcription initiation is attenuated by association of the Sen1–Nrd1–Nab3 termination complex to the elongating RNA Pol II. (B) Under inducing conditions, Mpk1 and Mlp1 (not shown) are activated in response to phosphorylation by Mkk1/2. (C) The active MAPK or pseudokinase binds to Swi4. (D) These dimers are competent to bind the FKS2 promoter. (E) Swi6 is recruited to form an Mpk1–Swi4–Swi6 complex on the FKS2 promoter. (F) RNA Pol II and the Paf1C are recruited to the promoter in a Swi6-dependent manner, completing formation of the initiation complex. (G) Mpk1 associates with Paf1, likely by hand off from Swi4. (H) Mpk1 overcomes transcriptional attenuation by blocking recruitment of the termination complex. SCB, Swi4-binding site.

Automatic matches of the figure's words to Homo sapiens gene names (unchecked): MID2, ROM1, EA3
